Parthanatos cell death signaling pathway
Organism: Homo sapiens. WikiPathways WP5585.
Classified as: cell death pathway; regulatory pathway

This is pathway is an illustration for pathanatos. Parthanatos is a cell death signaling pathway in which excessive oxidative damage to DNA leads to over-activation of poly(ADP-ribose) polymerase (PARP). PARP then generates the formation of large poly(ADP-ribose) polymers that induce the release of apoptosis-inducing factor from the outer mitochondrial membrane.

Steps of the pathway (the order is not curated; it follows the arrows of the diagram):
1. superoxide anion radical leads to ONOO- (PMID 8944624, 10407030)
2. ONOO- leads to [DNA damage] [nucleus] (PMID 7643121, 12152205)
3. [DNA damage] [nucleus] stimulates PARP1 (PMID 7643121, 12152205, 8080500)
4. [DNA damage] [nucleus] leads to [Cell death]
5. NO is converted to ONOO- (PMID 10407030, 8944624)
6. ROS leads to [DNA damage] [nucleus] (PMID PMC6859528)
7. Nicotinamide adenine dinucleotide(NAD+) cleaves ADP-riboses (PMID 8080500)
8. ADP-riboses is covalently bonded to PAR polymers (catalysed by PARP1; PMID 8080500)
9. PAR polymers binds AIFM1 [mitochondria] (PMID 21467298)
10. AIFM1 [mitochondria] leads to (MIF, AIFM1) (PMID 27846469)
11. (MIF, AIFM1) leads to (MIF, AIFM1) (PMID 27846469)
12. (MIF, AIFM1) cleaves MIF [nucleus] (PMID 27846469, 32381174)
13. MIF [nucleus] binds Double-stranded DNA [nucleus] (PMID 32381174)
14. Double-stranded DNA [nucleus] leads to [DNA damage] [nucleus] (PMID 27846469)

Gene products (3): MIF, PARP1, AIFM1

Small molecules: Nicotinamide adenine dinucleotide(NAD+) (CHEBI:15846), superoxide anion radical (CHEBI:18421), Double-stranded DNA (CHEBI:4705), ADP-riboses (CHEBI:16960), ROS (CHEBI:70982), NO (CHEBI:16480), ONOO- (CHEBI:25941)

Linked pathways: DNA damage; Cell death
References:
- . PMID 8944624
- . PMID PMC6859528
- . PMID 7643121
- Wang Y et al. (2011) Poly(ADP-ribose) (PAR) binding to apoptosis-inducing factor is critical for PAR polymerase-1-dependent cell death (parthanatos). Sci Signal. PMID 21467298
- . PMID 12152205
- . PMID 32381174
- . PMID 27846469
- . PMID 10407030
- . PMID 8080500